Curated chemical-gene interactions, Comparative Toxicogenomics Database
Organism: organism not stated

Interactions in context:
- the compound inhibits the reaction [geranylgeranylacetone results in increased activity of DLG1 protein] (PMID 21232033)

Effects on cell and tissue processes:
- the compound results in decreased neuron projection development, in Hippocampus, Neurons (PMID 24090963)

Compound: Brefeldin A (MeSH D020126)
